MNXR175288: CoA-independent aldehyde dehydrogenase

Reaction: NADH (MNXM10) + Carboxylates (MNXM496984) = Aldehydes (MNXM491164) + NAD(+) (MNXM8) + H2O (WATER)
Not balanced or not checked.
Compounds:
- NADH (MNXM10; chebi:57945), C21H27N7O14P2, charge -2, SMILES NC(=O)C1=CN([C@@H]2O[C@H](COP(=O)([O-])OP(=O)([O-])OC[C@H]3O[C@@H](N4C=NC5=C4N=CN=C5N)[C@H](O)[C@@H]3O)[C@@H](O)[C@H]2O)C=CC1
- Carboxylates (MNXM496984; seedM:cpd26675), CHO2*, charge 0, SMILES [*]C(=O)O[H]
- Aldehydes (MNXM491164; seedM:cpd22319), CHO*, charge 0, SMILES [*]C([H])=O
- NAD(+) (MNXM8; chebi:57540), C21H26N7O14P2, charge -1, SMILES NC(=O)C1=CC=C[N+]([C@@H]2O[C@H](COP(=O)([O-])OP(=O)([O-])OC[C@H]3O[C@@H](N4C=NC5=C4N=CN=C5N)[C@H](O)[C@@H]3O)[C@@H](O)[C@H]2O)=C1
- H2O (WATER; mnx:WATER), H2O, charge 0, SMILES [H]O[H]
EC numbers: 1.2.1.3 (aldehyde dehydrogenase (NAD(+)))

The same reaction in each source database:
- ModelSEED rxn19121 (CoA-independent aldehyde dehydrogenase; ALDHDEHYDROG-RXN.c; NAD-aldehyde dehydrogenase; NAD-dependent 4-hydroxynonenal dehydrogenase; NAD-dependent aldehyde dehydrogenase; NAD-linked aldehyde dehydrogenase; aldehyde dehydrogenase (NAD); aldehyde dehydrogenase (NAD+); aldehyde:NAD+ oxidoreductase; m-methylbenzaldehyde dehydrogenase; propionaldehyde dehydrogenase): H2O + NAD + Aldehydes = NADH + 2 H+ + Carboxylates
- ModelSEED rxn19122 (CoA-independent aldehyde dehydrogenase; ALDHDEHYDROG-RXN.m; NAD-aldehyde dehydrogenase; NAD-dependent 4-hydroxynonenal dehydrogenase; NAD-dependent aldehyde dehydrogenase; NAD-linked aldehyde dehydrogenase; aldehyde dehydrogenase (NAD); aldehyde dehydrogenase (NAD+); aldehyde:NAD+ oxidoreductase; m-methylbenzaldehyde dehydrogenase; propionaldehyde dehydrogenase): H2O + NAD + Aldehydes = NADH + 2 H+ + Carboxylates
